FNTB: pathway-derived functional interactions
Reactome functional interaction network. Organism: Homo sapiens.

- FNTB acts on [catalysis] GNGT1.
- FNTB is functionally linked, without direction, to [catalysis, inhibition] HRAS, KRAS, NRAS.
- FNTB is functionally linked, without direction, to [same complex, same reaction] FNTA.